Pathway figure: Advancements on the Multifaceted Roles of Sphingolipids in Hematological Malignancies
Paper: Advancements on the Multifaceted Roles of Sphingolipids in Hematological Malignancies. Yasharah Raza, et al. Int J Mol Sci. 2022 Nov;23(21):12745. PMC9654982, F1
Candidate Homo sapiens genes, from OCR of the figure and alias matching: SMS, ACY1, CER1, CERK
Candidate Mus musculus genes, from OCR of the figure and alias matching: Sms, Spt, Sphk1, Sphk2, Acy1, Cer1, Cerk

Caption: A simplified overview of the sphingolipid metabolic pathway. Central to sphingolipid metabolism is ceramide synthesis and regulation. The pathway in light blue above ceramide represents the de novo pathway of ceramide synthesis. The other pathways branching from ceramide represent other means of synthesis and degradation of ceramide and of other sphingolipid molecules. The figure was created using BioRender.com (accessed on 21 October 2022). C16:0-ceramide structure from www.lipidmaps.org (accessed on 21 October 2022). SPT: serine palmitoyltransferase; 3-KDSR: 3-ketodihydrosphingosine reductase; CerS: ceramide synthase; DES: dihydroceramide delta(4)-desaturase; aSMase: acid sphingomyelinase; nSMase: neutral sphingomyelinase; SMS: sphingomyelin synthase; DAG: diacylglycerol; PC: phosphatidylcholine; CDase: ceramidase; SPHK: sphingosine kinase; S1P: sphingosine-1-phosphate; C1P: ceramide-1-phosphate; CERK: ceramide kinase.
